Left side:
- (S)-pinocembrin [pinocembrin]: CHEBI:28157; formula C15H12O4, charge 0; SMILES O=C1C[C@@H](c2ccccc2)Oc2cc(O)cc(O)c21
- reduced [NADPH--hemoprotein reductase]: GENERIC:11964; reactive part FMNH2 (CHEBI:57618)
- O2 [dioxygen]: CHEBI:15379; formula O2, charge 0; SMILES O=O
Right side:
- (2S)-2-hydroxypinocembrin: CHEBI:141996; formula C15H12O5, charge 0; SMILES O=C1C[C@@](O)(c2ccccc2)Oc2cc(O)cc(O)c21
- oxidized [NADPH--hemoprotein reductase]: GENERIC:11965; reactive part FMN (CHEBI:58210)
- H2O [water]: CHEBI:15377; formula H2O, charge 0; SMILES O
- H(+) [hydron]: CHEBI:15378; formula H, charge 1; SMILES [H+]
Reaction SMILES (left to right): O=C1C[C@@H](C2=CC=CC=C2)OC2=CC(O)=CC(O)=C12.CC1=C(C)C=C2C(=C1)NC1=C(NC(=O)NC1=O)N2C[C@H](O)[C@H](O)[C@H](O)COP(=O)([O-])[O-].O=O>>O=C1C[C@@](O)(C2=CC=CC=C2)OC2=C1C(O)=CC(O)=C2.CC1=C(C)C=C2C(=C1)/N=C1/C(=O)[N-]C(=O)N=C1N2C[C@H](O)[C@H](O)[C@H](O)COP(=O)([O-])[O-].[H]O[H].[H+]
Status: approved, chemically balanced.

Literature: PMID:20647377, PMID:9708921

These participants make up RHEA:57592: (S)-pinocembrin + reduced [NADPH--hemoprotein reductase] + O2 = (2S)-2-hydroxypinocembrin + oxidized [NADPH--hemoprotein reductase] + H2O + H(+)
Gene Ontology function: GO:0033771 flavanone 2-hydroxylase activity
Cross-references: MetaCyc RXN-14083
Specific form of: a flavanone + reduced [NADPH--hemoprotein reductase] + O2 = a 2-hydroxyflavanone + oxidized [NADPH--hemoprotein reductase] + H2O + H(+) (RHEA:57584)
